Pathway: 7-cyano-7-deazaguanine biosynthesis
Organism: Coxiella burnetii (strain Dugway 5J108-111)

Class: Purine metabolism

Member: 7-cyano-7-deazaguanine synthase, gene queC (CBUD_2179), UniProt A9KDD3, EC 6.3.4.20
  7-carboxy-7-carbaguanine + NH4(+) + 2 ATP => 7-cyano-7-carbaguanine + 2 AMP + 2 diphosphate + 2 H(+) [RHEA:27982]
  7-carboxy-7-carbaguanine + ATP + H(+) => 7-carboxyadenylyl-7-carbaguanine + diphosphate [RHEA:85175]
  7-carboxyadenylyl-7-carbaguanine + NH4(+) => 7-amido-7-carbaguanine + AMP + 2 H(+) [RHEA:85179]
  7-amido-7-carbaguanine + ATP => 7-iminomethyladenylyl-7-carbaguanine + diphosphate [RHEA:85183]
  7-iminomethyladenylyl-7-carbaguanine => 7-cyano-7-carbaguanine + AMP + H(+) [RHEA:85187]
  Cofactors: Zn(2+)
  Function: Catalyzes the ATP-dependent conversion of 7-carboxy-7-deazaguanine (CDG) to 7-cyano-7-deazaguanine (preQ(0)).
  Evidence for the pathway: by sequence model
